antitoxin FitA
KEGG ortholog K21495
Symbol: fitA

[Genes in model organisms]
- Synechocystis sp. PCC 6803: ssl7004
